# NOXO1
Type: protein
Organism: Homo sapiens
Identifier: Q8NFA2
Protein name: NADPH oxidase organizer 1

Curated causal relations that act on it:
- PKC (protein family: PRKCG, PRKCB, PRKCA, PRKCH, PRKCI, PRKCE, PRKCQ, PRKCZ, PRKCD) up-regulates the activity of NOXO1 by phosphorylation at Ser159 (SRAAGRLsIHSLEAQ).
  Evidence (PMID 28336130; Homo sapiens): Importantly, the constitutive activity of NoxO1 can be modulated. NoxO1 phosphorylation by PKC at Ser154 doubles its binding ability to NoxA1, which in turn acts as a molecular switch, allowing optimal interaction of NoxO1 with p22phox
- PRKCA (Protein kinase C alpha type) up-regulates NOXO1 by phosphorylation at Thr346 (AIQSRCCtVTRRALE).
  Evidence (PMID 23957209; Homo sapiens): Phosphorylation of thr341 allows noxo1 to sufficiently interact with noxa1, an interaction that participates in nox1 activation.